MNXR156436: Exchange of 9,10-Hydroxyoctadec-12(Z)-Enoate

Reaction: 9,10-dihydroxy-(12Z)-octadecenoate (MNXM1371823) [side 1] = 9,10-dihydroxy-(12Z)-octadecenoate (MNXM1371823) [side 2]
Mass and charge balanced. Transport between compartments.

The same reaction in each source database:
- BiGG EX_CE2047_e (Exchange of 9,10-Hydroxyoctadec-12(Z)-Enoate): 9,10-hydroxyoctadec-12(Z)-enoate [model boundary] = 9,10-hydroxyoctadec-12(Z)-enoate [extracellular]
